Pathway figure: Study on the mechanism of the Modified Ginseng-Schisandra Decoction (MGSD) in the treatment of recurrent respiratory tract infection (RRTI) based on network pharmacology
Paper: Study on the mechanism of the Modified Ginseng-Schisandra Decoction (MGSD) in the treatment of recurrent respiratory tract infection (RRTI) based on network pharmacology. Qing-Ke Cui, et al. Transl Pediatr. 2021 Jun;10(6):1701-1711. PMC8261594, F5
Automatic matches of the figure's words to Homo sapiens gene names (unchecked): KL, CA1, REL, MAX
Automatic matches of the figure's words to Mus musculus gene names (unchecked): Em, Kl, te, Rel, fa, Max

Caption: Cancer signaling pathway (Obtained from KEGG database) ().
